Causal activity model. Organism: Mus musculus.

1. activity of Arrdc2 [PMID 38314723]
   is causally upstream of or within response to mechanical stimulus [PMID 38314723]
2. activity of Arrdc2 [PMID 38314723]
   is causally upstream of or within step 3 (myotube differentiation) [PMID 38314723]
3. myotube differentiation
   Myotube diameter
4. activity of Arrdc2 [PMID 38314723]
   is causally upstream of or within skeletal muscle tissue development [PMID 38314723]
5. activity of Arrdc3 [PMID 38314723]
   is causally upstream of or within response to mechanical stimulus [PMID 38314723]

Gene products: Arrdc2, Arrdc3

Model: Arrdc2, Arrdc3 mouse PMID:38314723